Reaction: L-Leucyl-L-tryptophyl-L-leucine + H2O <-> L-Tryptophyl-L-leucine + L-Leucine (SABIO-RK)

Lactococcus lactis subsp. cremoris: enzyme. Source: Purification and characterization of a cell wall peptidase from Lactococcus lactis subsp. cremoris IMN-C12 (PMID 8215377).
  - H2O + L-Leucyl-L-tryptophyl-L-leucine => L-Leucine + L-Tryptophyl-L-leucine; pH 5.8, 30 °C; Km(L-Leucyl-L-tryptophyl-L-leucine) 0.000185 ± 5e-06 M, concentration(L-Leucyl-L-tryptophyl-L-leucine) 5e-05 to 0.0001 M